Automatic matches of the figure's words to Homo sapiens gene names (unchecked): APOB, PPARA, C2, C3, KLF11, LPL, FAS

Caption: The roles of FXR in regulating lipid and glucose metabolism. On one hand, FXR plays an important role in regulating lipid metabolism. Activation of FXR by BAs or synthetic agonists lowers plasma triglyceride levels by a mechanism that involves the repression of hepatic transcription factor SREBP-1c expression and its lipogenic target genes in mouse primary hepatocytes and liver. FXR activation also increases the expression of apolipoprotein Apo CII and AIV and decreases the expression of both Apo CIII 112 and ANGTPL3 to stimulate LPL activity. In addition, FXR mediates the repression of paraoxonase 1 to inactivate pro-atherogenic lipids produced by oxidative modification of low-density lipoprotein. Furthermore, FXR activation promotes fatty acid β-oxidation by inducing the expression of PPARα. Finally, activation of FXR facilitates the clearance of very low-density lipoproteins and chylomicrons via repressing the expression of microsomal triglyceride transfer protein and apolipoprotein B (Apo B). On the other hand, FXR exerts a critical role in regulating glucose homeostasis. Activation of FXR in βTC6 cells increases Akt phosphorylation and translocation of the glucose transporter GLUT2 at plasma membrane, increasing the glucose uptake by these cells. FXR-KLF11 regulated pathway has an essential role in the regulation of insulin transcription and secretion induced by glucose. Furthermore, FXR-SHP negative regulatory cascade can regulate gluconeogenesis in the liver.
Paper: Bile acid nuclear receptor FXR and digestive system diseases. Lili Ding, et al. Acta Pharm Sin B. 2015 Mar;5(2):135-144. PMC4629217, F2
Pathway figure: Roles of FXR in regulating lipid and glucose metabolism
